Organism: Homo sapiens
Source: PhosphoSitePlus disease-associated sites

Proteins with increased modification (2):
- ALOX5 (arachidonate 5-lipoxygenase): S524-p increased; PMID 26210919
- MDM2 (MDM2 proto-oncogene): S166-p increased; S186-p increased; PMID 18467333

Disease: mantle cell lymphoma
